mRNA capping I (MetaCyc pathway)

6 reactions in ModelSEED biochemistry, ordered through shared intermediates.

1. H2O + 5-Phosphopolynucleotides <=> Phosphate + Polynucleotide-Holder
  polynucleotide 5'-phosphohydrolase, rxn20603; EC 3.1.3.33
2. H2O + 5-ppp-Pur-mRNA <=> Phosphate + H+ + CPD-8630
  unnamed reaction, rxn41052; EC 3.1.3.33
3. GTP + CPD-8630 <=> PPi + H+ + CPD-8631
  mRNA capping enzyme, rxn20213; EC 2.7.7.50
4. S-Adenosyl-L-methionine + G5-pppR-mRNAs <=> S-Adenosyl-homocysteine + m7G5-pppR-mRNAs
  S-adenosyl-L-methionine:mRNA (guanine-7-N-)-methyltransferase, rxn20212; EC 2.1.1.56
5. GTP + CPD-8630 <=> PPi + H+ + G5-pppR-mRNAs
  unnamed reaction, rxn40492; EC 2.7.7.50
6. S-Adenosyl-L-methionine + G5-pppR-mRNAs <=> S-Adenosyl-homocysteine + H+
  unnamed reaction, rxn42370; EC 2.1.1.56

Classes: Nucleic Acid Processing; Macromolecule Modification

Contained in: mRNA capping II